VDAC1 (Homo sapiens): relations recorded in PhosphoSitePlus

VDAC1 has its phosphorylation controlled by GSK3B [PMID 18381814, 20068231, 20164059, 20833797, 21406692, 21712546 and 8 more]; NEK1 [PMID 19158487, 20230784, 25545271].